Organism: Homo sapiens

Regulation collected from pathway and interaction resources:
ATM (Serine-protein kinase ATM) acts on [this gene product] [SPIKE; PMID 17525332]
Signalling regulators without a cited paper, each acts on [this gene product]: ATR [HPRD, PhosphoSite, iPTMnet, phosphoELM]
Phosphorylation at Ser101 by ATR [HPRD, PhosphoSite, phosphoELM]
Binding partners, no direction known: CNOT1 [HINT, HPRD, IntAct, Lit-BM-17, MPPI, SPIKE; PMID 10637334, 16778766, 24121232, 26496610, 26968986, 11805826]; CNOT3 [HINT, HPRD, HuRI, IntAct, SPIKE; PMID 16778766, 21984185, 24121232, 26496610, 26968986, 33961781, 16189514, 20211142, 31515488, 32296183]; CNOT6L [HINT, IntAct; PMID 17452450, 26496610, 33961781]; CNOT8 [HINT, HPRD, SPIKE; PMID 16778766, 26496610]; TNRC6C [HINT, IntAct; PMID 21981923, 21984185]

Intercellular roles and location: intracellular

Target: CNOT2
Identifier: Q9NZN8
Protein name: CCR4-NOT transcription complex subunit 2